# Thiopental sodium (JP19/USP/INN)
KEGG drug D00714
Also called: Pentothal (TN)

Properties:
- Formula: C11H17N2O2S. Na
- Exact mass: 264.0908
- Mol weight: 264.32

Efficacy:
- Anesthetic (intravenous), Anticonvulsant

Pathways of the targets:
- Neuroactive ligand-receptor interaction (hsa04080)
- GABAergic synapse (hsa04727)

Class:
- Neuropsychiatric agent
- DG01837  Barbiturate sedative-hypnotics
- DG01567  GABA-A receptor agonist
- DG02030  Anesthetics
- DG02027  General anesthetics
- DG02025  Barbiturate anesthetics

Classification:
- Anatomical Therapeutic Chemical (ATC) classification > N NERVOUS SYSTEM > N01 ANESTHETICS > N01A ANESTHETICS, GENERAL > N01AF Barbiturates, plain > N01AF03 Thiopental
- Anatomical Therapeutic Chemical (ATC) classification > N NERVOUS SYSTEM > N05 PSYCHOLEPTICS > N05C HYPNOTICS AND SEDATIVES > N05CA Barbiturates, plain > N05CA19 Thiopental
- Therapeutic category of drugs in Japan > 1  Agents affecting nervous system and sensory organs > 11  Agents affecting central nervous system > 111  General anesthetics > 1115  Barbiturates and thiobarbiturates
- Drug groups > Neuropsychiatric agent > DG01837  Barbiturate sedative-hypnotics > DG00790  Thiopental
- Drug groups > Neuropsychiatric agent > DG01567  GABA-A receptor agonist > DG00790  Thiopental
- Drug groups > Neuropsychiatric agent > DG02030  Anesthetics > DG02027  General anesthetics > DG02025  Barbiturate anesthetics > DG00790  Thiopental
- Target-based classification of drugs > Ion channels > Ligand-gated ion channels > GABA (ionotropic) > GABR
- Drugs listed in the Japanese Pharmacopoeia > Chemicals

Comment:
- Barbiturates
- Therapeutic category: 1115
- ATC code: N01AF03 N05CA19
- Chemical structure group: DG00790
- Product (DG00790): D00714<JP>

Cross-references:
- CAS: 71-73-8
- PubChem: 7847779
- ChEBI: 9561
- LigandBox: D00714
- J-GLOBAL: J5.248E
